Reaction: 1,2-Diacyl-sn-glycerol + UDPgalactose <-> UDP + 1,2-Diacyl-3-beta-D-galactosyl-sn-glycerol (SABIO-RK)